Organism: Bacillus pumilus SAFR-032
Source: RegPrecise 3
Regulator type: RNA regulatory element
Size: 2 genes in 2 operons
Method: comparative genomics reconstruction; positions are relative to the first gene's start codon

Regulated operons:
- ykoY. Element: ATCCCACCAAAGGGG... at -203 (score 81.1). Genes: ykoY (BPUM_1236): Membrane protein TerC, possibly involved in tellurium resistance.
- yybP. Element: ACGGTTTCCTAAAGG... at -216 (score 52.7). Genes: yybP (BPUM_3024): Putative secreted protein.

Regulon: yybP-ykoY regulon
Regulator family: RF00080
Regulog: yybP-ykoY - Bacillales
